Vacuolar amino acid transporter 6 (AVT6, YER119C, UniProt P40074)

Organism: Saccharomyces cerevisiae S288C
Location: Vacuole membrane; Multi-pass membrane protein
General function: Amino acid transport and metabolism
Specific function: Involved in amino acid efflux from the vacuole to the cytoplasm. Capable of transporting aspartate and glutamate. Requires ATP for function